Caption: Competition between the host and Leishmania or Streptococcus pyogenes for arginine. (A) After Leishmania invasion, the infected macrophage produces nitric oxide (NO) from arginine via NO synthase (NOS) to kill Leishmania while Leishmania uses macrophage arginase I (a) to limit the amount of arginine available for synthesis of NO via NOS by macrophages. Mechanistically, the increase in Th2 cytokines during Leishmania infection, such as interleukin (IL)-4 and IL-5, induces the expression of arginase I in macrophages to produce polyamines. Leishmania directly activates signal transducer and activator of transcription-6 (STAT6) to increase the expression of arginase I in macrophages. Leishmania also uses the arginine transporter (amino acid permease 3, AAP3) (b) to compete with macrophages for arginine. During macrophage invasion by Leishmania, there is a coordinated arginine deprivation response mediated via the mitogen-activated protein kinase 2 (MPK2) cell signaling pathway, which upregulates arginine transport away from the macrophage. Leishmania uses polyamines to produce trypanothione that neutralizes effects of reactive oxygen species (ROS) released from macrophages. (B) Streptococcus pyogenes uses the arginine deiminase (ADI) pathway to limit available arginine for NO production by macrophages. This pathway includes the ArcD antiporter, which concomitantly transports ornithine out and arginine into the cell, enzymes which convert arginine to ornithine, CO2, NH3, and one molecule of adenosine triphosphate (ATP). The NH3 can be utilized to buffer against acid stress.
Paper: Amino Acids As Mediators of Metabolic Cross Talk between Host and Pathogen. Wenkai Ren, et al. Front Immunol. 2018;9:319. PMC5835074, F2
Pathway figure: Competition between the host and Leishmania or Streptococcus pyogenes for arginine
